glycogen degradation II

Organism: Synechococcus elongatus PCC 7942
Source: SynelCyc 26.5

Reactions in order:
1. a glycogen + phosphate => an α-limit dextrin + α-D-glucopyranose 1-phosphate (EC 2.4.1.1; GLYCOPHOSPHORYL-RXN)
   enzyme: glycogen phosphorylase, encoded by glg (SYNPCC7942_0244)
2. an α-limit dextrin => a α-limit dextrin with short branches (EC 2.4.1.25; RXN-9023)
   enzyme: 4-alpha-glucanotransferase, encoded by malQ (SYNPCC7942_1019)
3. a α-limit dextrin with short branches + n H2O => a debranched α-limit dextrin + n D-glucopyranose (EC 3.2.1.33; 3.2.1.33-RXN)
   enzyme: Glycogen debranching enzyme, encoded by malQ (SYNPCC7942_1575)
4. a debranched α-limit dextrin + n phosphate => n α-D-glucopyranose 1-phosphate (EC 2.4.1.1; RXN-9025)
   enzyme: glycogen phosphorylase, encoded by glg (SYNPCC7942_0244)
5. α-D-glucopyranose 1-phosphate <=> D-glucopyranose 6-phosphate (EC 5.4.2.2; PHOSPHOGLUCMUT-RXN)
   enzyme: phosphoglucomutase, encoded by pgm1 (SYNPCC7942_0156)
   enzyme: Phosphoglucomutase, encoded by pgm2 (SYNPCC7942_1268)
6. a debranched α-limit dextrin + n H2O => n D-glucopyranose (EC 3.2.1.3; RXN-9024)
   no enzyme is linked to this step in the database
   follows step 3

Genes (4): glg, malQ, pgm1, pgm2

Identifier: PWY-5941
Synonyms: glycogenolysis II
Pathway class: Glycogen Degradation
Linked pathways: D-glucopyranose 6-phosphate -> glycolysis I (from glucose 6-phosphate); α-D-glucose 6-phosphate -> glycolysis I (from glucose 6-phosphate)
